One subsystem of iSFxv_1172, a genome-scale metabolic model of Shigella flexneri 2002017: 14 reactions and 14 genes.

- NADP+ + D-Serine <-> 2-Aminomalonate semialdehyde + H+ + NADPH in the cytosol. D-serine dehydrogenase, encoded by ydfG [SFxv_1744].
- NADP+ + L-Serine <-> 2-Aminomalonate semialdehyde + H+ + NADPH in the cytosol. L-serine dehydrogenase (EC 1.1.1.276), encoded by ydfG [SFxv_1744].
- ATP + (R)-Glycerate -> D-Glycerate 2-phosphate + ADP + H+ in the cytosol. Glycerate kinase (EC 2.7.1.31, 2.7.1.165), encoded by garK [SFxv_3471].
- N-Methyltryptophan + H2O + O2 -> Formaldehyde + Hydrogen peroxide + L-Tryptophan in the cytosol. N-methyltryptophan oxidase (EC 1.5.3.2), encoded by solA [SFxv_1213].
- 3-Phospho-D-glycerate + NAD+ -> 3-Phosphohydroxypyruvate + H+ + NADH in the cytosol. Phosphoglycerate dehydrogenase (EC 1.1.1.95), encoded by serA [SFxv_3178].
- 3-Phosphohydroxypyruvate + L-Glutamate -> 2-Oxoglutarate + O-Phospho-L-serine in the cytosol. Phosphoserine transaminase (EC 2.6.1.52), encoded by serC [SFxv_0977].
- H2O + O-Phospho-L-serine -> Phosphate + L-Serine in the cytosol. Phosphoserine phosphatase (L-serine) (EC 3.1.3.3), encoded by serB [SFxv_4813].
- L-Serine + 5,6,7,8-Tetrahydrofolate <-> Glycine + H2O + 5,10-Methylenetetrahydrofolate in the cytosol. Glycine hydroxymethyltransferase, reversible (EC 2.1.2.1), encoded by glyA [SFxv_2854].
- Acetyl-CoA + Glycine <-> L-2-Amino-3-oxobutanoate + CoA in the cytosol. Glycine C-acetyltransferase (EC 2.3.1.29, 2.3.1.37), encoded by kbl [SFxv_3986].
- L-Serine -> Ammonium + Pyruvate in the cytosol. L-serine deaminase (EC 4.3.1.15, 4.3.1.19, 4.3.1.17), encoded by sdaB [SFxv_3083] or sdaA [SFxv_1601] or sdaA [SFxv_1601] or tnaA [SFxv_4081].
- H2O + O-Phospho-L-serine -> Phosphate + L-Serine in the periplasm. Phospho-L-serine phosphatase (periplasmic) (EC 3.1.3.3), encoded by aphA [SFxv_4525].
- H2O + O2 + Sarcosine -> Formaldehyde + Glycine + Hydrogen peroxide in the cytosol. Sarcosine oxidase (EC 1.5.3.1), encoded by solA [SFxv_1213].
- D-Serine -> Ammonium + Pyruvate in the cytosol. D-serine deaminase (EC 4.3.1.18), encoded by dsdA [SFxv_2678].
- NAD+ + L-Threonine -> L-2-Amino-3-oxobutanoate + H+ + NADH in the cytosol. L-threonine dehydrogenase (EC 1.1.1.103), encoded by tdh [SFxv_3985].

Subsystem: Glycine and Serine Metabolism